D-Maltose monohydrate (cpd30654) in ModelSEED biochemistry

Synonyms: D-(+)-Maltose monohydrate

Formed in:
- D-Maltose monohydrate [inside] <=> D-Maltose monohydrate [outside] (rxn39238)